# Mpc2 (mitochondrial pyruvate carrier 2)

Organism: Mus musculus
Source: PhosphoSitePlus regulatory sites

Modified sites with a known effect (2):
- K19 acetylation: TYHRLMDkVELLLPK | function: protein degradation; enzymatic activity, inhibited; activity, inhibited | process: cell motility, induced; cell growth, induced; cell differentiation, induced | note: inhibits pyruvate transport activity; promotes glycolysis leading to  to CFs differentiation. | PMID 28154187; 37580825
- K26 acetylation: KVELLLPkKLRPLYN | function: protein degradation; activity, inhibited | note: inhibits pyruvate transport activity | PMID 28154187

Protein type: Membrane protein, multi-pass; Mitochondrial
UniProt: Q9D023
